# 5-hydroxytryptamine serotonin receptor 1B (gene HTR1B, UniProt A1Y9Q1, BMDBP02225)

Organism: Bos taurus
Type: enzyme
General function: Involved in receptor activity

## Associated metabolites
Serotonin